MNXR204525: reaction in the MetaNetX namespace

Reaction: H(+) + ADP + 1,2-di-(9Z-hexadecenoyl)-sn-glycero-3-phosphate = 1,2-Diacyl-sn-glycerol (dihexadec-9-enoyl, n-C16:1) + ATP
Mass and charge balanced.

The same reaction in each source database:
- VMH DAGK161: ATP + 1,2-Diacyl-sn-glycerol (dihexadec-9-enoyl, n-C16:1) => h + ADP + 1,2-dihexadec-9-enoyl-sn-glycerol 3-phosphate
